Pathway: L-histidine degradation into L-glutamate
Organism: Pseudomonas aeruginosa (strain LESB58)

Class: Amino-acid degradation

Sub-pathway: N-formimidoyl-L-glutamate from L-histidine
Step 1 of 3: Histidine ammonia-lyase, gene hutH (PLES_54881), UniProt B7V3J1, EC 4.3.1.3
  L-histidine = trans-urocanate + NH4(+) [RHEA:21232]
  Location: Cytoplasm
  Evidence for the pathway: by sequence model
Step 2 of 3: Urocanate hydratase, gene hutU (PLES_54901), UniProt B7V3J3, EC 4.2.1.49
  4-imidazolone-5-propanoate = trans-urocanate + H2O [RHEA:13101]
  Cofactors: NAD(+)
  Location: Cytoplasm
  Function: Catalyzes the conversion of urocanate to 4-imidazolone-5-propionate.
  Evidence for the pathway: by sequence model
Step 3 of 3: Imidazolonepropionase, gene hutI (PLES_54821), UniProt B7V3I5, EC 3.5.2.7
  4-imidazolone-5-propanoate + H2O = N-formimidoyl-L-glutamate [RHEA:23660]
  Cofactors: Zn(2+), Fe(3+)
  Location: Cytoplasm
  Evidence for the pathway: by sequence model

Sub-pathway: L-glutamate from N-formimidoyl-L-glutamate (hydrolase route)
Step 1 of 1: Formimidoylglutamase, gene PLES_18931, UniProt B7V9J1, EC 3.5.3.8
  N-formimidoyl-L-glutamate + H2O = formamide + L-glutamate [RHEA:22492]
  Cofactors: Mn(2+)
  Function: Catalyzes the conversion of N-formimidoyl-L-glutamate to L-glutamate and formamide.
  Evidence for the pathway: by sequence model
